Text mining of the figure suggests these Homo sapiens genes: FRS2, ALK, SHE, MYCN, DLG2, ETV5, JAK3, STAT3, IRS1, GRB2, SRC
Text mining of the figure suggests these Mus musculus genes: Frs2, Alk, She, Ps, Mycn, Dlg2, Etv5, tk, Jak3, Stat3, Irs1, Grb2, Src, ras, Pt

Caption: Downstream signalling of wild-type ALK, mutant active ALK, and NPM–ALK. Wild-type ALK activation is dependent on ligand binding, leading to activation and transphosphorylation of tyrosine residues in the tyrosine kinase (TK) domain. Phosphorylated tyrosines (pY) can function as docking sites for downstream targets, e.g., Shc and p55γ. p55γ is a regulatory subunit of PI3K and its activation leads to increased phosphorylation of AKT. Binding of Shc to pY-ALK leads to activation of the MAPK/ERK pathway and increased phosphorylation of ERK1/2. Both pathways are used as readouts of ALK activity. Mutations in the ALK tyrosine kinase domain can lead to constitutively active ALK independent of ligand binding. In neuroblastoma cells, mutated ALK may lead to increased STAT3 phosphorylation. In addition, in neuroblastoma cell lines with elevated active ALK, increased levels of phospho-tyrosine GSK3 have been shown. NPM–ALK fusions are found in anaplastic large cell lymphoma. NPM–ALK activity is dependent on the dimerisation of the fusion protein NPM. Similar to wild-type ALK, dimerisation leads to auto-phosphorylation of the tyrosine kinase domain. IRS1, Shc, PLC-γ, GBR2, and RAS have been shown to directly bind to NPM–ALK, which leads to activation of the MAPK/ERK pathway. In addition, NPM–ALK has been shown to directly bind and phosphorylate STAT3. In contrast to wild-type ALK, NPM–ALK has been shown to favourably bind to p85, a regulatory subunit of PI3K, and thereby activate the PI3K/AKT pathway.
Paper: Defining Pathological Activities of ALK in Neuroblastoma, a Neural Crest-Derived Cancer. Anna M. Wulf, et al. Int J Mol Sci. 2021 Nov;22(21):11718. PMC8584162, F2
Pathway figure: Defining Pathological Activities of ALK in Neuroblastoma, a Neural Crest-Derived Cancer
